Regulated operon: yraC
Organism: Bacillus subtilis 168
Source: DBTBS 4.1

Genes
Genes Synonyms Direction Genome position Function COG ID
yraC
+ 2755987..2756181 putative gamma-carboxymuconolactone decarboxylase (CMD)
 

Operon evidence: Nguyen TT, et al. (2009) suggested 64 aa of yraC gene between yraB and adhA, although RefSeq (NC_000964.3) does not include yraC as a CDS.
Reference: Nguyen TT, et al. (2009)

Promoters

Binding factor Regulation Location Absolute position Binding seq.(cis-element) Experimental evidence
SigA Promoter -50:+10 2755903..2755962 TATATTCGGGACTTGCCTTAAAGCACACTTTAAACTCTATACTTCTCCATGCACTAAAAA Nguyen TT, et al. (2009): 5' RACE
YraB Positive -40:+1 2755913..2755954 ACTTGCCTTAAAGCACACTTTAAACTCTATACTTCTCCATGC Nguyen TT, et al. (2009): GS DB

Terminator

No Data
